Pathway figure: The RP-Mdm2-p53 Pathway and Tumorigenesis
Paper: The RP-Mdm2-p53 Pathway and Tumorigenesis. Paula L. Miliani de Marval, et al. Oncotarget. 2011 Mar;2(3):234-238. PMC3260806, F1
Candidate Homo sapiens genes, from OCR of the figure and alias matching: MDM2, CDKN2A, TP53, MYC

Caption: Changes in nutrient availability or treatment with low doses of Actinomycin D lead to nucleolar (ribosomal) stress. As a result, ribosomal proteins L5 and L11 bind to and inhibit the E3 ligase function of Mdm2, resulting in p53 stabilization and activation. In addition, oncogenic insults, such as aberrant expression of c-Myc, induce the expression of both p19ARF and ribosomal proteins. The RP-MDM2-p53 and p19ARF-Mdm2-p53 represent two parallel signaling pathways in response to oncogenic c-Myc stimulation.
